MNXR135959: Phospholipase A1 (phosphatidylglycerol, n-C18:1) (periplasm)

Reaction: 2-Acyl-sn-glycero-3-phosphoglycerol octadec-11-enoyl + octadecenoate = Phosphatidylglycerol dioctadec-11-enoyl + H2O
Not balanced or not checked.
Compounds:
- 2-Acyl-sn-glycero-3-phosphoglycerol octadec-11-enoyl (MNXM146500; seedM:cpd15349)
- octadecenoate (MNXM65309; chebi:78049), CO2*, charge -1, SMILES [*]C(=O)[O-]
- Phosphatidylglycerol dioctadec-11-enoyl (MNXM162552; seedM:cpd15541)
- H2O (WATER; mnx:WATER), H2O, charge 0, SMILES [H]O[H]
EC numbers: 3.1.1.32 (phospholipase A1)

The same reaction in each source database:
- ModelSEED rxn09143 (Phospholipase A1 (phosphatidylglycerol, n-C18:1) (periplasm); PLIPA1G181pp; Phospholipase A1 (phosphatidylglycerol, n-C18:1)): H2O + Phosphatidylglycerol dioctadec-11-enoyl = H+ + octadecenoate + 2-Acyl-sn-glycero-3-phosphoglycerol octadec-11-enoyl
